Automatic matches of the figure's words to Homo sapiens gene names (unchecked): EED, ATR, ATM

Caption: Proposed signaling pathway by which radioactive 125I seeds inhibit epithelial–mesenchymal transition (EMT) and cell growth in glioblastoma multiforme (GBM) cellsProposed signaling pathway by which radioactive 125I seeds inhibit epithelial–mesenchymal transition (EMT) and cell growth in glioblastoma multiforme (GBM) cells. 125I seeds act indirectly through radiolysis of water, thereby generating ROS and producing DNA damage. DNA damage activates the sensory ATM/ATR kinases and finally results in cell growth inhibition and G2/M arrest. Moreover, ROS induced by 125I seeds can inhibit EMT via Cav-1 in GBM cells.
Paper: Radioactive 125I seeds inhibit cell growth and epithelial-mesenchymal transition in human glioblastoma multiforme via a ROS-mediated signaling pathway. Yunhong Tian, et al. BMC Cancer. 2015;15:1. PMC4429713, S1
Pathway figure: Radioactive 125I seeds inhibit cell growth and epithelial-mesenchymal transition in human glioblastoma multiforme via a ROS-mediated signaling pathway
